OBP-702-mediated cell death process in association with activation of p53 signaling pathway
Bone and Soft-Tissue Sarcoma: A New Target for Telomerase-Specific Oncolytic Virotherapy. Hiroshi Tazawa, et al. Cancers (Basel). 2020 Feb;12(2):478. PMC7072448, F5

OBP-702-mediated cell death process in association with activation of p53 signaling pathway. BAX: BCL2 associated X apoptosis regulator; DRAM: damage-regulated autophagy modulator.
